Dopamine Neurotransmitter Release Cycle
Signed pathway graph from Reactome. Organism: Homo sapiens.
Genes (8): CPLX1, RAB3A, RIMS1, SLC18A2, SNAP25, STX1A, STXBP1, SYT1

- ATP activates or gives rise to (+) ADP; H+
- H+ activates or gives rise to (+) ADP; H+
- CPLX1 is released or formed from Docked dopamine loaded synaptic vesicle
- Docked dopamine loaded synaptic vesicle is a complex of Rab3-RIM complex, CPLX1, UniProt:P60880-1 SNAP25, UniProt:P61764-1 STXBP1, UniProt:Q16623-3 STX1A, Dopamine loaded synaptic vesicle
- UniProt:P61764-1 STXBP1 is released or formed from Docked dopamine loaded synaptic vesicle
- SYT1 is released or formed from Docked dopamine loaded synaptic vesicle
- SLC18A2 is released or formed from Docked dopamine loaded synaptic vesicle
- SLC18A2 activates or gives rise to (+) Dopamine
- Dopamine is released or formed from Docked dopamine loaded synaptic vesicle
- SNARE complex is a complex of Docked dopamine loaded synaptic vesicle
- RIMS1 is released or formed from Docked dopamine loaded synaptic vesicle
- RAB3A is released or formed from Docked dopamine loaded synaptic vesicle